Caption: Cotranslational recognition of nascent Sec substrate proteins by the SRP or SecA allows cells to avoid the existence of cytoplasmic intermediates. Nascent Sec substrates are recognized by ribosome-bound SRP or SecA. (A) In translationally coupled translocation (CT), the SRP recognizes the targeting signal of a subset of Sec substrates (primarily IMPs) from an early stage in protein synthesis. The SRP targets the translating ribosome to SecYEG by interacting with its receptor protein FtsY at the membrane, which results in the binding of the translating ribosome to SecYEG and direct coupling of translocation to protein synthesis. (B) Sec substrates that fail to be recognized by the SRP are targeted for translationally uncoupled translocation (UT) by SecA. SecA recognizes the targeting signal of a nascent Sec substrate when it is about 120 amino acids from the peptidyl transferase site in the ribosome. SecA then recruits SecB to the nascent chain. Upon recruitment of SecB, nascent substrates of the UT pathway can either engage SecYEG cotranslationally or can be held in a translocation-competent conformation by the “Inhibit” branch of the quality control network.
Paper: How Quality Control Systems AID Sec-Dependent Protein Translocation. Chen Jiang, et al. Front Mol Biosci. 2021;8:669376. PMC8076867, F1
Pathway figure: How Quality Control Systems AID Sec-Dependent Protein Translocation
